Organism: Homo sapiens
Assembly: Heterotrimer

Components:
1. the complex Interleukin-35 complex (CPX-25744), 1 copy
2. IL6ST (Interleukin-6 receptor subunit beta, UniProt P40189), 2 copies

All protein subunits: EBI3, IL12A, IL6ST
Evidence: biological system reconstruction evidence based on inference from background scientific knowledge used in manual assertion (ECO:0005547)
References: PMID 30681737, PMID 28959012, PMID 34788131, PMID 34093586

Complex: Interleukin-35 receptor ligand type 4 complex
Complex Portal accession: CPX-10337
Also called: IL12A-EBI3-gp130 complex; NKSF1-IL27B-IL6RB complex

Inhibitory cytokine-receptor complex that plays a key role in immune regulation by suppressing effector T cells, Th1 cells, Th17 cells and macrophages. IL35 is thought to signal through four receptors: IL12RB2 homodimers, IL6ST homodimers and heterodimers comprised of IL12RB2/IL6ST and IL12RB2/IL27RA (Q99665/Q6UWB1). IL35 binding to IL6ST homodimers (this complex) induces IL12A and EBI3 transcription and the activation of the JAK-STAT pathway through JAK1/STAT1 (P42224) phosphorylation. Although IL6ST homodimers partially mediate IL35-led immunosuppressive signalling, maximal function is effected by the IL12RB2-IL6ST heterodimer.

Gene Ontology: negative regulation of T-helper 1 type immune response (GO:0002826); cytokine receptor activity (GO:0004896); receptor complex (GO:0043235)